thiamin salvage II (PWY-6897)

Organism: Pseudomonas aeruginosa PAO1
Source: PAMDB

Proteins:
Thiamine-phosphate pyrophosphorylase (thiE, PA3976); Thiamine-monophosphate kinase (thiL, PA4051); Hydroxymethylpyrimidine/phosphomethylpyrimidine kinase (thiD, PA3975)

Metabolites:
hydroxymethylpyrimidine; 4-amino-2-methyl-5-phosphomethylpyrimidine; thiamin+diphosphate; 4-amino-2-methyl-5-diphosphomethylpyrimidine; thiamin+phosphate; diphosphate; 4-methyl-5-(beta-hydroxyethyl)thiazole; ATP; H+; ADP; 4-methyl-5-(2-phosphonooxyethyl)thiazole